(R)-pantothenate biosynthesis in Cellvibrio japonicus (strain Ueda107) (Pseudomonas fluorescens subsp. cellulosa)

Class: Cofactor biosynthesis

Sub-pathway: beta-alanine from L-aspartate
Step 1 of 1: Aspartate 1-decarboxylase, gene panD (CJA_2974), UniProt B3PCR4, EC 4.1.1.11
  L-aspartate + H(+) = beta-alanine + CO2 [RHEA:19497]
  Cofactors: pyruvate
  Location: Cytoplasm
  Function: Catalyzes the pyruvoyl-dependent decarboxylation of aspartate to produce beta-alanine.
  Evidence for the pathway: by sequence model

Sub-pathway: (R)-pantothenate from (R)-pantoate and beta-alanine
Step 1 of 1: Pantothenate synthetase, gene panC (CJA_2975), UniProt B3PCR5, EC 6.3.2.1
  (R)-pantoate + beta-alanine + ATP = (R)-pantothenate + AMP + diphosphate + H(+) [RHEA:10912]
  Location: Cytoplasm
  Function: Catalyzes the condensation of pantoate with beta-alanine in an ATP-dependent reaction via a pantoyl-adenylate intermediate.
  Evidence for the pathway: by sequence model
